perfluoro-n-nonanoic acid
Danio rerio, Comparative Toxicogenomics Database, MeSH C101816

Perfluoro-n-nonanoic acid results in increased expression of mRNA:
- bdnf, tgfb1a (PMID 27710860)

Perfluoro-n-nonanoic acid results in decreased expression of mRNA:
- slco1d1, slco2b1 (PMID 27710860)

Interactions in context:
- perfluoro-n-nonanoic acid promotes the reaction [[K-12 lipopolysaccharide co-treated with Cuprizone] results in increased expression of NOS2A mRNA] (PMID 30661753)

Effects on cell and tissue processes:
- perfluoro-n-nonanoic acid affects adult locomotory behavior (PMID 27710860)
- perfluoro-n-nonanoic acid results in increased aggressive behavior (PMID 27710860)
- perfluoro-n-nonanoic acid results in increased thigmotaxis (PMID 27710860)
